# The Pore-forming Toxin, TisB (TisB) Family (TC 1.C.103)

Transporter Classification Database family. Class 1: Channels/Pores; subclass 1.C: Pore-Forming Toxins (Proteins and Peptides). 2 transport systems.

1.C.103.1.1  The anion-selective, small, pore-forming, multistate, persister-promoting toxin, TisB (Gurnev et al., 2012; Steinbrecher et al., 2012). It forms a transmembrane amphipathic α-helix with all charged and hydrophilic residues on one side of the helix. TisB is activated in response to DNA damage or by ciprofloxacin exposure, often involving the SOS response and promotes persister formation in a manner similar to HokB (TC# 1.E.53.1.3; Harms et al. 2016). TisB protects Escherichia coli cells suffering massive DNA damage from environmental toxic compounds (Su et al. 2022). Toxin/antitoxin (TA) modules are involved in persister formation in E.coli. The SOS response leads to overexpression of TisB and persister formation. TisB is a membrane-acting peptide that apparently sends cells into dormancy by decreasing the proton motive force and ATP levels (Lewis 2010). Protein aggregation is a consequence of the dormancy-inducing membrane toxin TisB in E. coli (Leinberger et al. 2024). TisB is the single molecular determinant underlying multiple downstream effects of ofloxacin in E. coli (Cayron et al. 2024).
  Example: TisB of E. coli (A5A627) [Bacteria]
  Substrates: hydron, inorganic anion, organic anion, molecule
  Protein: tisB (A5A627) - Small toxic protein TisB - Escherichia coli (strain K12) - 1 TMS - Cell inner membrane / Single-pass membrane protein
  PMIDs: 9278503, 16738553, 15620655, 17499044, 18761622, 18710431

1.C.103.1.2  Small toxic peptide, TisB
  Example: TisB of Klebsiella oxytoca (H3MU69) [Bacteria]
  Substrates: molecule
  Protein: H3MU69 - Small toxic protein tisB - Klebsiella oxytoca 10-5246 - 1 TMS